PRMT1
Type: protein
Organism: Homo sapiens
Identifier: Q99873
Protein name: Protein arginine N-methyltransferase 1

Curated causal relations that act on it:
CSNK1A1 (Casein kinase I isoform alpha) up-regulates the activity of PRMT1 by phosphorylation.
  Evidence (PMID 28943242; Homo sapiens): CSNK1a1 directly bound and phosphorylated PRMT1 to control its genomic targeting to PRMT1-sustained proliferation genes as well as PRMT1-suppressed differentiation genes. Taken together, these data support a provisional model in which CSNK1a1 directs PRMT1 to genomic targets that promote self-renewal and suppress terminal differentiation.In the context of transcription regulation, PRMT1 has been generally considered as a transcriptional co-activator.

RALY (RNA-binding protein Raly) up-regulates the quantity of PRMT1 by post transcriptional regulation.
  Evidence (PMID 30354839; Homo sapiens, HeLa cell): RALY binds poly-U rich elements within several RNAs and regulates the expression as well as the stability of specific transcripts. Here we show that RALY binds PRMT1 mRNA and regulates its expression. We demonstrate that RALY down-regulation decreases protein arginine N-methyltransferase 1 levels